Regulator: PYGO2 (pygopus family PHD finger 2)
Species: Homo sapiens
Database: CollecTRI2
Regulator class: candidate transcription cofactor
Content: signed links from curated resources and from text mining of abstracts (ExTRI2); counts in brackets are statements of an increase or a decrease

Activated targets (17):
- PVT1 (Pvt1 oncogene): ExTRI2; PMID 32727463
- GATA4 (GATA binding protein 4): ExTRI2; PMID 31749426
- BRPF1 (bromodomain and PHD finger containing 1): ExTRI2 (2 up, 0 down); PMID 37423512
- MMP9 (matrix metallopeptidase 9): ExTRI2; PMID 29264135
- FGF18 (fibroblast growth factor 18): ExTRI2; PMID 16940750
- MYC (MYC proto-oncogene, bHLH transcription factor): ExTRI2; PMID 16940750
- AXIN2 (axin 2): ExTRI2 (2 up, 0 down); PMID 30279163, 27647933
- TP53 (tumor protein p53): ExTRI2; PMID 24982158
- ABCB1 (ATP binding cassette subfamily B member 1): ExTRI2 (5 up, 1 down); PMID 26876203, 33854595, 28427190
- VEGFA (vascular endothelial growth factor A): ExTRI2; PMID 29264135
- PAX6 (paired box 6): ExTRI2, Pavlidis2021 (2 up, 0 down); PMID 25184676, 17428831
- CTNNB1 (catenin beta 1): ExTRI2; PMID 19487452
- MMP7 (matrix metallopeptidase 7): ExTRI2; PMID 29264135
- FGF20 (fibroblast growth factor 20): ExTRI2; PMID 16940750
- CCND1 (cyclin D1): ExTRI2 (7 up, 0 down); PMID 26870266, 20361361, 20204459, 16940750
- NKX2-5 (NK2 homeobox 5): ExTRI2; PMID 31749426
- TNP2 (transition protein 2): ExTRI2; PMID 18614164

Repressed targets (4):
- CDH1 (cadherin 1): ExTRI2 (0 up, 2 down); PMID 25871475
- PDGFRB (platelet derived growth factor receptor beta): ExTRI2; PMID 32586983
- ZEB2 (zinc finger E-box binding homeobox 2): ExTRI2; PMID 25871475
- NOTCH3 (notch receptor 3): ExTRI2; PMID 23684539
